Gene cluster studied by experiment.
Organism: Bifidobacterium longum subsp. longum JCM 1217
Genome: AP010888.1, 2209677-2271591
Loci: BLLJ_1836-BLLJ_1859
Evidence: RT-PCR, enzyme activity assay
PMID: 30635377

Genes in order:

BLLJ_1836, 1-1830 (-): transporter, TC 3.A.1.135.6
BLLJ_1837, 2044-3915 (-): transporter, TC 3.A.1.135.6
BLLJ_1838, 4102-4500 (-): transcription factor, MarR,DBD-SUPERFAMILY + 0040586
BLLJ_1839, 4985-5578 (+)
BLLJ_1840, 6034-9870 (-): CAZyme, GH43 + GH43_24
BLLJ_1841, 10082-14623 (-): CAZyme, GH30_5 + GH30 + CBM13
BLLJ_1842, 14927-16453 (-): transcription factor, DBD-SUPERFAMILY + 0045030
BLLJ_1843, 16763-18286 (-): transporter, TC 2.A.3.1.20
BLLJ_1844, 18474-22181 (-)
BLLJ_1845, 22246-22947 (-): transporter, TC 3.A.1.122.7
BLLJ_1846, 23091-23660 (+): transcription factor, HTH_11
BLLJ_1847, 23883-25364 (+): transporter, TC 2.A.3.1.3
BLLJ_1848, 25487-31441 (-): CAZyme, GH146
BLLJ_1849, 32029-33132 (+)
BLLJ_1850, 33237-38231 (-): CAZyme, GH43 + GH43_34 + GH43_22
BLLJ_1851, 38358-44360 (-): CAZyme, GH43 + GH43_22 + GH43_26
BLLJ_1852, 45249-48989 (-): CAZyme, GH43_27 + GH43
BLLJ_1853, 49233-52526 (-): CAZyme, GH43_22
BLLJ_1854, 52873-56070 (-): CAZyme, GH43_22
BLLJ_1855, 56408-57013 (-): transporter, TC 9.B.28.1.3
BLLJ_1856, 57219-58061 (-): transporter, TC 3.A.1.1.45
BLLJ_1857, 58061-58915 (-): transporter, TC 3.A.1.1.45
BLLJ_1858, 59298-60314 (+): transcription factor, LacI,DBD-SUPERFAMILY + 0036955
BLLJ_1859, 60569-61915 (-): transporter, TC 3.A.1.1.45

The entry described above is hemicellulose degradation locus of Bifidobacterium longum subsp. longum JCM 1217 (PUL0128).